MAGT1: innate immunity interactions
Curated in InnateDB. Organism: Homo sapiens.

EED interacts with MAGT1 (physical association). anti bait coimmunoprecipitation, epithelial cell, prostate gland, PMID 24457600; affinity chromatography technology, PMID 24457600